Pathway figure: Mutations and Deregulation of Ras/Raf/MEK/ERK and PI3K/PTEN/Akt/mTOR Cascades Which Alter Therapy Response
Paper: Mutations and Deregulation of Ras/Raf/MEK/ERK and PI3K/PTEN/Akt/mTOR Cascades Which Alter Therapy Response. James A. McCubrey, et al. Oncotarget. 2012 Sep;3(9):954-987. PMC3660063, F4
Automatic matches of the figure's words to Homo sapiens gene names (unchecked): GRB2, NF1, IRS1, PTEN, PDK1, TSC2, TSC1, RHEB, DEPTOR, MLST8, MTOR, ULK1

Caption: Some of the regulatory interactions in the Ras/PI3K/PTEN/Akt/mTOR Pathway are indicated. An activated growth factor receptor is indicated in blue. Ras and Rheb are indicated in dark blue ovals. IRS1 is indicated in an orange oval. Kinases are indicated in green ovals with the exception of GSK-3beta which is indicated in a black oval as it is inactivated by Akt phosphorylation. The p85 regulatory subunit of PI3K is indicated in a red oval. Phosphatases are indicated in black octagons. NF1, TSC1 and TSC2 are indicated in black squares. PIP2 and PIP3 are indicated in yellow ovals. Phosphatases are indicated in black octagons. mTOR interacting proteins which positively regulate mTOR activity are indicated in yellow ovals. mTOR interactiving proteins which negatively regulate mTOR activity are indicated in black ovals. Transcription factors activated by either ERK or Akt phosphorylation are indicated in yellow diamonds. The Foxo transcription factor that is inactivated by Akt phosphorylation is indicated by a black diamond. β-catenin is indicated in an orange rectangle. mRNA initiation factors and proteins associated with the ribosome are indicated in purple ovals. mTORC1 phosphorylates the unc-51-like kinase 1 (ULK1) which results in the suppression of autophagy. ULK1 is indicated in a black oval. The mTORC1 inhibitor prevents phosphorylation of ULK1 and autophagy can occur. Red arrows indicate activating events in pathways. Black arrows indicate inactivating events in pathway. Activating phosphorylation events are depicted in red circles with Ps with a black outlined circle. Inactivating phosphorylation events are depicted in black circles with Ps with a red outlined circle.
